Type: natural product

Targets:
1. CFTR [CFTR] (activator, potentiation, non-selective; human)
2. Estrogen receptor-β [ESR2] (agonist; pKi 8.2; human; PMID 9048584)
3. Estrogen-related receptor-α [ESRRA] (agonist; human; PMID 14638870)
4. Estrogen-related receptor-β [ESRRB] (agonist; human; PMID 14638870)
5. Estrogen-related receptor-γ [ESRRG] (agonist; human; PMID 14638870)
6. TAS2R14 [TAS2R14] (agonist; pEC50 4.2; human; PMID 30009876)
7. TAS2R39 [TAS2R39] (agonist; pEC50 4.3; human; PMID 21942422)
8. TRPC5 [TRPC5] (activator, non-selective; human; independent of tyrosine kinase inhibition; PMID 20233211)

Ligand: genistein